Organism: Cryptosporidium parvum Iowa II
Source: Library of Apicomplexan Metabolic Pathways (LAMP)

Enzymes:
- Lactate dehydrogenase; EC Number: 1.1.1.27; Gene id: cgd7_480
- Glycerol-3-phosphate dehydrogenase; EC Number: 1.1.1.8; Gene id: cgd2_210
- Glyceraldehyde 3-P dehydrogenase; EC Number: 1.2.1.12; Gene id: cgd6_3790
- Hexokinase; EC Number: 2.7.1.1; Gene id: cgd6_3800
- Phosphofructokinase; EC Number: 2.7.1.90; Gene id: cgd2_2130
- Phosphofructokinase; EC Number: 2.7.1.90; Gene id: cgd3_1400
- Pyruvate kinase; EC Number: 2.7.1.40; Gene id: cgd1_2040
- Phosphoglycerate kinase; EC Number: 2.7.2.3; Gene id: cgd7_910
- Acylphosphatase; EC Number: 3.6.1.7; Gene id: cgd6_4900
- Aldolase; EC Number: 4.1.2.13; Gene id: cgd1_3020
- Enolase; EC Number: 4.2.1.11; Gene id: cgd5_1960
- Triose phosphate isomerase; EC Number: 5.3.1.1; Gene id: cgd1_3040
- Phosphoglucose isomerase; EC Number: 5.3.1.9; Gene id: cgd2_3200
- Phosphoglycerate mutase; EC Number: 5.4.2.1; Gene id: cgd1_1710
- Phosphoglycerate mutase; EC Number: 5.4.2.1; Gene id: cgd5_2610
- Phosphoglycerate mutase; EC Number: 5.4.2.1; Gene id: cgd7_4270
- Phosphoglucomutase; EC Number: 5.4.2.2; Gene id: cgd2_3260
- Phosphoglucomutase; EC Number: 5.4.2.2; Gene id: cgd2_3270
- Hexose transporter; EC Number: none; Gene id: cgd3_4070
- Monocarboxylate transporter; EC Number: none; Gene id: cgd4_380
- Monocarboxylate transporter; EC Number: none; Gene id: cgd7_2450

This is the pathway Glycolysis

Glycolysis (glycose+lysis= breaking of glucose) is a sequence of 10 definite reactions which leads to breaking of glucose into pyruvate. This is the first of four steps of aerobic respiration. This cytosolic metabolic pathway produces a net gain of 2 ATPs. This step is also common to anaerobic respiration as it does not require O2. In anaerobic respiration, pyruvate will then be converted to lactate (e.g. skeletal musles) or ethanol and carbon dioxide (e.g. yeast) to re-oxidise electron carrier NADH to provide NAD+ for glycolysis.
The apicomplexans Toxoplasma gondii, Plasmodium falciparum and Cryptosporidium species possess all the ten enzymes of glycolysis in the genome. Cryptosporidium species possess one lactate dehydrogenase enzyme (converts pyruvate to lactate) as in P. falciparum , whereas T. gondii possesses 2 lactate dehydrogenase isoforms. Of the enzymes NAD-dependent glycerol-3-phosphate dehydrogenase and FAD-dependent glycerol-3-phophate dehydrogenase (catalyse bidirectional conversion of glycerol-3-phosphate to glycerone phosphate) added to the glycolysis pathway for T. gondii, only the NAD dependent enzyme is present in the Cryptosporidium species. The above mentioned enzymes and other enzymes added in T. gondii glycolysis pathway such as aldehyde reductase, phosphoglucomutase and acylphosphatase are also present in Cryptosporidium parvum and added to the pathway here. In addition, gluconeogenesis enzyme, fructose bisphosphatase present in T. gondii is absent in Cryptosporidium and P. falciparum. The absence of TCA cycle and incomplete electron transport pathway with no ATP synthase complex in C. parvum and Cryptosporidium hominis suggests that glycolysis is the sole energy generation pathway for these organisms and they rely only on anaerobic respiration.
All the enzymatic activities of the glycolytic pathway except hexokinase were detected in the C. parvum oocysts in the cytosolic fractions. The absence of hexokinase activity being detected is mainly due to the fact that at oocysts stage, amylopectin is degraded to glucose-1-phosphate and the glycolysis starts with phosphoglucomutase activity. In addition this pathway is characterised by the presence of pyrophosphate dependent phosphofructokinase rather than ATP-dependent enzyme increasing the net yield of ATP to 3 from 2 [1]. The substrate specificities of pyrophosphate specific phosphofructokinase and ADP-specific pyruvate kinase were observed in C. parvum, T. gondii and Eimeria tenella [2]. The recombinant versions of three of these C. parvum enzymes, glyceraldehyde-3-phosphate dehydrogenase, pyruvate kinase and lactate dehydrogenase were expressed, purified and crystallised by Senkovich et al [3]. In addition, the structure of triose phosphate isomerase of C. parvum was also elucidated [4].

Sources and fates of metabolites:
- substrate alpha-D-Glucose, from Host, Starch metabolism
- product alpha-D-Glucose-6P, used in Starch metabolism
- substrate alpha-D-Glucose-1P, from Starch metabolism, Pyrimidine metabolism
- substrate beta-D-Fructose-6P, from Aminosugars metabolism, Starch metabolism
- substrate Phosphoenolpyruvate, from Pyruvate metabolism
- substrate Pyruvate, from Pyruvate metabolism
- substrate sn-glycerol-3P, from Phosphatidylethanolamine and phosphatidylserine metabolism
- substrate Lactate, from Host
